Possible Homo sapiens genes, matched automatically to the figure's text: RIPK3, MPRIP, UQCRFS1, RIPK1, RALBP1, KRR1, MAP3K13

Caption: Schematic of RIP3-dependent necroptosis. Diagram of RIP3-driven necroptosis in response to a cell death stimulus, such as radiation. Upon release of pro-necrotic cytokines, such as tumor necrosis factor (TNF), various adaptor proteins associate with the cytokine receptor and recruit RIP1. Within this signaling complex, RIP1 is subject to polyubiquitylation, which promotes activation of the nuclear factor-κB (NF-κB) pathway. Deubiquitylation allows RIP1 to dissociate from the plasma membrane and interact with a cytosolic complex, where it recruits RIP3 to form the necrosome. Trans- and autophosphorylation of RIP1 and RIP3 initiate necroptosis by activating MLKL.
Paper: Mice Lacking RIP3 Kinase are not Protected from Acute Radiation Syndrome. Katherine D. Castle, et al. Radiat Res. 2018 Jun;189(6):627-633. PMC6020684, F5
Pathway figure: Schematic of RIP3-dependent necroptosis
